Myo-inositol biosynthesis in Saccharomyces cerevisiae (strain ATCC 204508 / S288c) (Baker's yeast)

Class: Polyol metabolism

Sub-pathway: myo-inositol from D-glucose 6-phosphate
Step 1 of 2: Inositol-3-phosphate synthase, gene INO1 (YJL153C), UniProt P11986, EC 5.5.1.4
  D-glucose 6-phosphate = 1D-myo-inositol 3-phosphate [RHEA:10716] PMID:14684747, PMID:23902760
  Cofactors: NAD(+)
  Regulation: Competitively inhibited by myo-2-inosose 1-phosphate, which is also an intermediate in the catalytic reaction (Ref.6). Competitively inhibited by 2-deoxy-myo-inositol 1-phosphate (dMIP), 1-deoxy-1-(phosphonomethyl)-myo-2-inosose (DPMI), dihydroxyacetone phosphate (DHAP), 6-deoxy-D-glucose 6-(E)-vinylhomophosphonate, 6-deoxy-D-glucitol 6-(E)-vinylhomophosphonate, 2,6-dideoxy-D-glucose 6-(E)-vinylhomophosphonate and 2,6-dideoxy-D-glucitol 6-(E)-vinylhomophosphonate (Ref.6, Ref.8). Inhibited by 2-deoxyglucitol 6-phosphate (dgtolP) (Probable).
  Location: Cytoplasm
  Function: Key enzyme in myo-inositol biosynthesis pathway that catalyzes the conversion of glucose 6-phosphate to 1-myo-inositol 1-phosphate in a NAD-dependent manner (PubMed:14684747, PubMed:23902760, Ref.6, Ref.8). Rate-limiting enzyme in the synthesis of all inositol-containing compounds (By similarity).
Step 2 of 2: Inositol monophosphatase 1, gene INM1 (YHR046C), UniProt P38710, EC 3.1.3.25
  a myo-inositol phosphate + H2O = myo-inositol + phosphate [RHEA:24056]
  Cofactors: Mg(2+)
  Regulation: Inhibited by Li(+) and Na(+).
  Location: Cytoplasm. Nucleus
  Function: Responsible for the provision of inositol required for synthesis of phosphatidylinositol and polyphosphoinositides.
Step 2 of 2: Inositol monophosphatase 2, gene INM2 (YDR287W), UniProt Q05533, EC 3.1.3.25
  a myo-inositol phosphate + H2O = myo-inositol + phosphate [RHEA:24056]
  Cofactors: Mg(2+)
  Regulation: Inhibited by Li(+) and Na(+).
